Reaction catalysed:
- 3-O-(N-acetyl-beta-D-glucosaminyl-(1->4)-alpha-D-mannosyl)-L-threonyl-[protein] + UDP-N-acetyl-alpha-D-galactosamine = 3-O-[beta-D-GalNAc-(1->3)-beta-D-GlcNAc-(1->4)-alpha-D-Man]-L-Thr-[protein] + UDP + H(+)
Rhea reactions: 3-O-(N-acetyl-beta-D-glucosaminyl-(1->4)-alpha-D-mannosyl)-L-threonyl-[protein] + UDP-N-acetyl-alpha-D-galactosamine = 3-O-[beta-D-GalNAc-(1->3)-beta-D-GlcNAc-(1->4)-alpha-D-Man]-L-Thr-[protein] + UDP + H(+) (RHEA:37667)
Pathways recorded on its proteins:
- Protein modification; protein glycosylation (5)

Swiss-Prot proteins (5 in 5 organisms):
- Danio rerio (Zebrafish) (Brachydanio rerio): b3galnt2 (Q502B3)
- Homo sapiens (Human): B3GALNT2 (Q8NCR0)
- Mus musculus (Mouse): B3galnt2 (Q8BG28)
- Xenopus laevis (African clawed frog): b3galnt2 (Q6NRQ1)
- Xenopus tropicalis (Western clawed frog) (Silurana tropicalis): b3galnt2 (Q5M900)

This is EC 2.4.1.313, protein O-mannose beta-1,3-N-acetylgalactosaminyltransferase.
Class: Transferases (EC 2.-.-.-) > Glycosyltransferases (EC 2.4.-.-) > Hexosyltransferases (EC 2.4.1.-)
Comments:
- The human protein is specific for UDP-N-acetyl-alpha-D-galactosamine as donor.
- The enzyme is involved in the formation of a phosphorylated trisaccharide on a threonine residue of alpha-dystroglycan, an extracellular peripheral glycoprotein that acts as a receptor for extracellular matrix proteins containing laminin-G domains.
